Organism: Lactobacillaceae
Source: RegPrecise 3
Regulator type: Transcription factor
Genomes: Lactobacillus plantarum WCFS1 (6 genes); Pediococcus pentosaceus ATCC 25745 (6 genes); Lactobacillus sakei subsp. sakei 23K (3 genes); Lactobacillus fermentum IFO 3956 (3 genes); Lactobacillus salivarius subsp. salivarius UCC118 (3 genes); Lactobacillus brevis ATCC 367 (3 genes); Lactobacillus reuteri JCM 1112 (3 genes)
Most common sites: TTAGTTACATAAGTAATTAA, TTAGTTACACAAGTAATTAA, TTAGTTACATGACTAATTAA, TTAACTACATAAGTAACTAA, TTAATTACACAAGTAACTAA, TTAGTTACATAAGTGATTAA

Regulated gene orthologs, most conserved first:
- lp_2742 (Transcriptional regulator, GntR family): 7 of 7 genomes (lp_2742, PEPE_1308, LSA0929, LAF_1400, LSL_1617, LVIS_0389, LAR_1262)
- lp_2743 (ABC-type multidrug transport system, ATPase component): 6 of 7 genomes (lp_2743, PEPE_1307, LSA0930, LAF_1399, LSL_1616, LAR_1261)
- lp_2744 (ABC-type multidrug transport system, permease component): 6 of 7 genomes (lp_2744, PEPE_1306, LSA0931, LAF_1398, LSL_1615, LAR_1260)
- lp_2739 (Predicted antimicrobial peptide ABC transporter, ATP-binding protein): 3 of 7 genomes (lp_2739, PEPE_1743, LVIS_0387)
- lp_2740 (Predicted antimicrobial peptide ABC transporter, permease protein): 3 of 7 genomes (lp_2740, PEPE_1744, LVIS_0388)
- lp_2741 (Predicted integral membrane protein): 1 of 7 genomes (lp_2741)

Regulog: Lp_2742 - Lactobacillaceae
Biological process: Multidrug efflux; Multidrug resistance
Regulator family: GntR/Others
